smoc1 (ZFIN:ZDB-GENE-110310-7)
Organism: Danio rerio
Type: Gene Ontology causal activity model

Annotated activities:
- smoc1 acts causally upstream of or within eye development [mutant phenotype: PMID 21194680]
- smoc1 acts causally upstream of or within optic cup morphogenesis involved in camera-type eye development [mutant phenotype: PMID 21194680]